Equation: sulfite + A + AMP + 2 H(+) = adenosine 5'-phosphosulfate + AH2
Left side:
- sulfite: CHEBI:17359; formula O3S, charge -2; SMILES O=S([O-])[O-]
- A [hydrogen acceptor]: CHEBI:13193; formula R, charge 0; SMILES *
- AMP [adenosine 5'-monophosphate(2−)]: CHEBI:456215; formula C10H12N5O7P, charge -2; SMILES Nc1ncnc2c1ncn2[C@@H]1O[C@H](COP(=O)([O-])[O-])[C@@H](O)[C@H]1O
- 2 x H(+) [hydron]: CHEBI:15378; formula H, charge 1; SMILES [H+]
Right side:
- adenosine 5'-phosphosulfate [5'-adenylyl sulfate(2−)]: CHEBI:58243; formula C10H12N5O10PS, charge -2; SMILES Nc1ncnc2c1ncn2[C@@H]1O[C@H](COP(=O)([O-])OS(=O)(=O)[O-])[C@@H](O)[C@H]1O
- AH2 [hydrogen donor]: CHEBI:17499; formula H2R, charge 0; SMILES [H]*[H]
Reaction SMILES (left to right): O=S([O-])[O-].*.NC1=NC=NC2=C1N=CN2[C@@H]1O[C@H](COP(=O)([O-])[O-])[C@@H](O)[C@H]1O.[H+].[H+]>>NC1=NC=NC2=C1N=CN2[C@@H]1O[C@H](COP(=O)([O-])OS(=O)(=O)[O-])[C@@H](O)[C@H]1O.[H]*[H]
Status: approved, chemically balanced.

Enzymes curated in Swiss-Prot (1 proteins, 1 organisms):
- Megalodesulfovibrio gigas (strain ATCC 19364 / DSM 1382 / NCIMB 9332 / VKM B-1759) (Desulfovibrio gigas): aprA (T2G6Z9; experimental; PMID:19820092, PMID:2158885, PMID:7240092)

Literature: PMID:5421934, PMID:19820092, PMID:2158885, PMID:7240092

Enzyme classification: EC 1.8.99.2, adenylyl-sulfate reductase
Gene Ontology function: GO:0009973 adenylyl-sulfate reductase activity
Cross-references: MetaCyc ADENYLYLSULFATE-REDUCTASE-RXN; KEGG R00860
Rhea entry RHEA:24240.
